# Cacna1c (calcium channel, voltage-dependent, L type, alpha 1C subunit)

Organism: Mus musculus
Source: PhosphoSitePlus regulatory sites

Modified sites with a known effect (8):
- S783 phosphorylation: KKLARTAsPEKKQEV | function: activity, inhibited | protein binding: STX1A (disrupted); SNAP-25 (disrupted) | PMID 16155576
- S1487 phosphorylation: DYLTRDWsILGPHHL | domain Ion_trans | function: activity, induced | note: mediates Ca2+ current facilitation | PMID 20479240
- S1545 phosphorylation: VACKRLVsMNMPLNS | domain GPHH | function: activity, induced | note: mediates Ca2+ current facilitation | PMID 20479240
- S1670 phosphorylation: PEIRRAIsGDLTAEE | domain CAC1F_C | function: phosphorylation | note: ISO-triggered dissociation of the CACNAIC prevents subsequent phosphorylation | PMID 27103070
- S1700 phosphorylation: PEIRRAIsGDLTAEE | domain CAC1F_C | function: activity, induced | note: increased channel current and contractility in response to beta-adrenergic stimulation, exercise capacity and cardiac function in vivo; channel activity, regulates fight-or-flight response, blocking induces cardiac hypertrophy | PMID 24218620; 25368181
- T1704 phosphorylation: RAISGDLtAEEELDK | domain CAC1F_C | function: activity, induced | note: increased channel current and contractility in response to beta-adrenergic stimulation, exercise capacity and cardiac function in vivo | PMID 24218620
- S1897 phosphorylation: ASLGRRAsFHLECLK | domain CAC1F_C | function: activity, induced; molecular association, regulation; activity, inhibited; phosphorylation | protein binding: ADRB2 (disrupted); CACNA1C (induced) | PMID 27103070; 36345826
- S1927 phosphorylation: ASLGRRAsFHLECLK | domain CAC1F_C | function: activity, induced | process: cell growth, induced | note: long-term potentiation in response to prolonged theta-tetanus (PTT-LTP); increase channel activity | PMID 28119464; 28119465

Protein type: Channel, calcium; Membrane protein, integral; Membrane protein, multi-pass
UniProt: Q0PCR6
